Organism: Aspergillus fumigatus (strain ATCC MYA-4609 / CBS 101355 / FGSC A1100 / Af293) (Neosartorya fumigata)

Sub-pathway: L-threonine from L-aspartate
Step 2 of 5: Aspartate-semialdehyde dehydrogenase, gene hom2, UniProt Q4WWR8, EC 1.2.1.11
  4-phospho-L-aspartate + NADPH + H(+) => L-aspartate 4-semialdehyde + phosphate + NADP(+) [RHEA:24284] PMID:28045392, PMID:29608391
  Regulation: Inhibited by 4-amino-3-hydroxynaphthalene-1-sulfonic acid and the competitive inhibitor 1,4-benzoquinone and derivates such as 2-chloro-3-methoxy-1,4-naphthoquinone, 2,3-dichloro-1,4-naphthoquinone, 2-chloro-1,4-naphthoquinone, 2-bromo-1,4-naphthoquinone and 2,3-dichloro-5,8-dihydroxy-1,4-naphthoquinone.
  Location: Cytoplasm, cytosol. Nucleus
  Function: Catalyzes the NADPH-dependent formation of L-aspartate 4-semialdehyde (L-ASA) by the reductive dephosphorylation of 4-phospho-L-aspartate (PubMed:28045392, PubMed:29608391). Mediates the second step in the biosynthesis of amino acids that derive from aspartate (the aspartate family of amino acids), including methionine and threonine, the latter of which is a precursor to isoleucine (PubMed:28045392).
  Evidence for the pathway: experimental (PMID:28045392)

Pathway: L-threonine biosynthesis (amino-acid biosynthesis) in Aspergillus fumigatus (strain ATCC MYA-4609 / CBS 101355 / FGSC A1100 / Af293) (Neosartorya fumigata).
